Operon: ywsA->S1384 operon
Species: Bacillus subtilis 168
Database: SubtiWiki

Genes in order:
1. ywsA (BSU_35980): unknown
2. S1384 (new_3708133_3708785): 3'UTR of ywsA

Sigma factor: sigB
